# CFHR1
Type: protein
Organism: Homo sapiens
Identifier: Q03591
Protein name: Complement factor H-related protein 1

Targets:
- CFHR1 up-regulates the activity of C3 by binding; target modified by cleavage:Arg748. PMID 27814381
- CFHR1 down-regulates the activity of CFH by binding. PMID 27814381